Secretory pathway two-hybrid systems
Diversity in Genetic In Vivo Methods for Protein-Protein Interaction Studies: from the Yeast Two-Hybrid System to the Mammalian Split-Luciferase System. Bram Stynen, et al. Microbiol Mol Biol Rev. 2012 Jun;76(2):331-382. PMC3372256, F6

Secretory pathway two-hybrid systems. (A) Secretory pathway. Proteins for secretion are synthesized at the endoplasmic reticulum, transported in vesicles to the Golgi apparatus (optionally for further processing), and secreted into the extracellular fluid by fusion of a secretory vesicle with the plasma membrane. Each compartment hosts one of the available two-hybrid systems. (B) Screening for interactions between extracellular proteins (SCINEX-P) (). Wild-type Ire1 detects the presence of unfolded proteins in the endoplasmic reticulum. Activation of Ire1 leads to homodimerization, trans-phosphorylation, and, finally, splicing of Hac1 mRNA into correctly translatable mRNA. In SCINEX-P, the bait protein X is fused to an Ire1 variant (Ire1 K702R) that can splice Hac1 mRNA only while the prey protein Y is attached to an Ire1 variant (Ire1 Δtail) that can phosphorylate only its associated Ire1 partner. Upon an X-Y interaction within the lumen of the endoplasmic reticulum, Ire1 Δtail phosphorylates Ire1 K702R, which in turn splices Hac1 mRNA, leading to correct translation of Hac1. Hac1 activity can be sensed by detection of inositol synthesis and by activation of reporters regulated by Hac1-dependent promoters. (C) Golgi two-hybrid system (). The catalytic (CAT) and membrane-attaching (LOC) domains of the mannosyltransferase Och1 are fused to the bait protein X and prey protein Y, respectively. Interaction of the bait with the prey within the Golgi lumen prevents loss (by secretion) of the Och1 catalytic domain, leading to cell survival at 37°C or at 30°C in the presence of Congo red. (D) Yeast surface two-hybrid system (). The membrane protein Aga1 keeps the Aga2-bait X fusion at the cellular membrane in the extracellular fluid. Binding of the bait with the prey protein Y, tagged with c-Myc, is detected with anti-c-Myc fluorescent antibodies. Alternatively, both bait and prey proteins are linked with fragments of EGFP. The formation of an X-Y heterodimer results in reassembly of the EGFP fragments and in concomitant fluorescence. The EGFP structure image is based on the PDB structure under accession number 2Y0G ().

Possible Homo sapiens genes, matched automatically to the figure's text: AGA2
